Reaction: hydrogen sulfide (MNXM1366460) + 3-chloro-L-alanine (MNXM733149) = chloride (MNXM735978) + L-cysteine (MNXM738068)
Mass and charge balanced.
Compounds:
- hydrogen sulfide (MNXM1366460; chebi:29919), HS, charge -1, SMILES [H][S-]
- 3-chloro-L-alanine (MNXM733149; chebi:58132), C3H6ClNO2, charge 0, SMILES [NH3+][C@@H](CCl)C(=O)[O-]
- chloride (MNXM735978; chebi:17996), Cl, charge -1, SMILES [Cl-]
- L-cysteine (MNXM738068; chebi:35235), C3H7NO2S, charge 0, SMILES [NH3+][C@@H](CS)C(=O)[O-]

The same reaction in each source database:
- SABIO-RK: Hydrogen sulfide + 3-Chloro-L-alanine = L-Cysteine + HCl

Names: cysteine synthase
EC numbers: 2.5.1.47 (cysteine synthase)
Source identifiers: SABIO-RK 10508
MetaNetX MNXR129783
